Reaction: H2O + Angiotensin II <-> L-Phenylalanine + Angiotensin-(1-7) (SABIO-RK)
KEGG Reaction: R09535
Rhea Reaction: 26556
MetaCyc Reaction: RXN-11112

Homo sapiens: angiotensin-converting enzyme 2 (EC 3.4.17.23).
  - H2O + Angiotensin II => Angiotensin-(1-7) + L-Phenylalanine; rate law Michaelis-Menten; recombinant; pH 6.5, 22 °C; concentration(Angiotensin II) 8e-07 to 0.002 M, Km(Angiotensin II) 2e-06 ± 2e-08 M, kcat 3.5 ± 0.1 s^-1, concentration(unknown compound) 2.5e-11 to 7e-10 M, kcat/Km(Angiotensin II) 1.8e+06 M^-1 s^-1
Homo sapiens: angiotensin-converting enzyme 2 (EC 3.4.17.23), ACE2 (Q9BYF1), ITGB1 (P05556). Source: Interaction of ACE2 and integrin beta1 in failing human heart (PMID 15276642).
  - H2O + Angiotensin II => Angiotensin-(1-7) + L-Phenylalanine; tissue heart; rate law Michaelis-Menten; pH 7; Km(Angiotensin II) 6.12e-06 M, Vmax 3.55e-08 M s^-1
  - H2O + Angiotensin II => L-Phenylalanine + Angiotensin-(1-7); tissue heart; inhibited by Angiotensin I
  - Angiotensin II + H2O => Angiotensin-(1-7) + L-Phenylalanine; tissue heart; inhibited by Bradykinin
Mus musculus: angiotensin-converting enzyme 2 (EC 3.4.17.23), Ace2 (Q8R0I0). Source: A Fluorometric Method of Measuring Carboxypeptidase Activities for Angiotensin II and Apelin-13 (PMID 28378780).
  - Angiotensin II + H2O => Angiotensin-(1-7) + L-Phenylalanine; cofactor Zn2+; rate law Michaelis-Menten; recombinant; pH 7.4, 22 °C; concentration(Angiotensin II) 1.95e-07 to 0.0002 M, Vmax 3.607e-05 mol s^-1 g^-1, concentration(Zn2+) 1e-05 M, concentration(unknown compound) 1e-07 g, Km(Angiotensin II) 2.048e-05 M